Reaction: H2O + Phytanoyl-CoA <-> Coenzyme A + Phytanate (SABIO-RK)

Mus musculus: Thiolester hydrolases (EC 3.1.2), Acot6 (Q32Q92). Source: Peroxisomes contain a specific phytanoyl-CoA/pristanoyl-CoA thioesterase acting as a novel auxiliary enzyme in alpha- and beta-oxidation of methyl-branched fatty acids in mouse (PMID 17613526).
  - Phytanoyl-CoA + H2O => Phytanate + Coenzyme A; tissue liver; rate law Michaelis-Menten; pH 7.4; Km(Phytanoyl-CoA) 3.2e-05 M, Vmax 2.933e-06 mol s^-1 g^-1, concentration(Phytanoyl-CoA) 0 to 6e-05 M